Glycolysis / Gluconeogenesis

ModelSEED model template for core metabolism, version 6. Each reaction is followed by the functional roles that bring it into a model.

NAD + Ethanol <=> NADH + H+ + Acetaldehyde (rxn00543; conditional)
  requires: Alcohol dehydrogenase (EC 1.1.1.1) OR alcohol dehydrogenase, iron-containing OR putative alcohol dehydrogenase OR putative alcohol dehydrogenase (EC 1.1.1.1) OR blr4874; putative alcohol dehydrogenase (EC 1.1.1.1) OR Alcohol dehydrogenase
2-Hydroxyethyl-ThPP => TPP + Acetaldehyde (rxn00544; conditional)
  requires: Pyruvate decarboxylase (EC 4.1.1.1)
Glyceraldehyde3-phosphate <=> Glycerone-phosphate (rxn00747; conditional)
  requires: Glyceraldehyde-3-phosphate ketol-isomerase (EC 5.3.1.1) OR Triosephosphate isomerase (EC 5.3.1.1)
H2O + NADP + Glyceraldehyde3-phosphate => NADPH + 2 H+ + 3-Phosphoglycerate (rxn00779; conditional)
  requires: Non-phosphorylating glyceraldehyde-3-phosphate dehydrogenase (NADP) (EC 1.2.1.9) OR glyceraldehyde-3-phosphate dehydrogenase (NADP+) (EC 1.2.1.9)
ATP + 3-Phosphoglycerate <=> ADP + 1,3-Bisphospho-D-glycerate (rxn01100; conditional)
  requires: Phosphoglycerate kinase (EC 2.7.2.3)
NAD + Phosphate + Glyceraldehyde3-phosphate <=> NADH + H+ + 1,3-Bisphospho-D-glycerate (rxn00781; conditional)
  requires: NAD(P)-dependent glyceraldehyde 3-phosphate dehydrogenase archaeal (EC 1.2.1.59) OR NAD-dependent glyceraldehyde-3-phosphate dehydrogenase (EC 1.2.1.12) OR NAD-dependent glyceraldehyde-3-phosphate dehydrogenase (EC 1.2.1.12) for arsenate detoxification OR NAD(P)-dependent glyceraldehyde-3-phosphate dehydrogenase (EC 1.2.1.59)
NADPH + H+ + 1,3-Bisphospho-D-glycerate => NADP + Phosphate + Glyceraldehyde3-phosphate (rxn00782; conditional)
  requires: NAD(P)-dependent glyceraldehyde 3-phosphate dehydrogenase archaeal (EC 1.2.1.59) OR NADPH-dependent glyceraldehyde-3-phosphate dehydrogenase (EC 1.2.1.13) OR NAD(P)-dependent glyceraldehyde-3-phosphate dehydrogenase (EC 1.2.1.59) OR NADP-dependent glyceraldehyde-3-phosphate dehydrogenase (EC 1.2.1.13)